MNXR195608: 5,6-Dihydrothymine:NAD+ oxidoreductase Pyrimidine metabolism

Reaction: NADH + thymine + H(+) = 5,6-dihydrothymine + NAD(+)
Mass and charge balanced.
EC numbers: 1.3.1.1 (dihydrouracil dehydrogenase (NAD(+)))

The same reaction in each source database:
- BiGG r0330 (5,6-Dihydrothymine:NAD+ oxidoreductase Pyrimidine metabolism): Nicotinamide adenine dinucleotide + 5,6-Dihydrothymine = H+ + Nicotinamide adenine dinucleotide - reduced + Thymine C5H6N2O2
- BiGG r0331 (5,6-Dihydrothymine:NAD+ oxidoreductase Pyrimidine metabolism): Nicotinamide adenine dinucleotide + 5,6-Dihydrothymine = H+ + Nicotinamide adenine dinucleotide - reduced + Thymine C5H6N2O2
- KEGG R01414 (5,6-dihydrothymine:NAD+ oxidoreductase): 5,6-Dihydrothymine + NAD+ <=> Thymine + NADH + H+
- MetaCyc RXN0-6565: 5,6-dihydrothymine + NAD+ <=> thymine + NADH + H+
- Rhea 28791: 5,6-dihydrothymine + NAD(+) = thymine + NADH + H(+)
- SABIO-RK 475: NAD+ + 5,6-Dihydrothymine = NADH + H+ + Thymine
